Deucravacitinib Drug Metabolism (SMP0130659)

Organism: Homo sapiens
Category: Metabolite Pathway / Metabolic

Proteins:
Solute carrier organic anion transporter family member 1B1 (SLCO1B1, Q9Y6L6)

Compounds and other labels in the diagram:
Liver

Summary:
Deucravacitinib is a drug that is not metabolized by the human body as determined by current research and biotransformer analysis. Deucravacitinib passes through the liver and is then excreted from the body mainly through the kidney.

References:
PMID 29126136, PMID 10358072, PMID 10601278, PMID 10644574